IP3 kinase C
Class: enzyme
Family: Inositol 1,4,5-trisphosphate 3-kinases
Genes: human ITPKC; mouse Itpkc; rat Itpkc

Ligands:
1. GNF362 (inhibitor, inhibition; pIC50 7.7; human; PMID 26121493)